clivorine
Danio rerio, Comparative Toxicogenomics Database, MeSH C028677

Clivorine results in increased expression of mRNA:
- baxa (PMID 37390955)

Clivorine results in increased activity of protein:
- gpt (PMID 37390955)

Effects on cell and tissue processes:
- clivorine results in increased lipid droplet formation, in Liver (PMID 37390955)
- clivorine results in increased vacuole organization, in Hepatocytes (PMID 37390955)
